Organism: Campylobacter jejuni subsp. doylei (strain ATCC BAA-1458 / RM4099 / 269.97)

Sub-pathway: L-leucine from 3-methyl-2-oxobutanoate
Step 1 of 4: 2-isopropylmalate synthase, gene leuA (JJD26997_2096), UniProt A7H667, EC 2.3.3.13
  3-methyl-2-oxobutanoate + acetyl-CoA + H2O = (2S)-2-isopropylmalate + CoA + H(+) [RHEA:21524]
  Cofactors: Mn(2+)
  Location: Cytoplasm
  Function: Catalyzes the condensation of the acetyl group of acetyl-CoA with 3-methyl-2-oxobutanoate (2-ketoisovalerate) to form 3-carboxy-3-hydroxy-4-methylpentanoate (2-isopropylmalate).
  Evidence for the pathway: by sequence model
Step 2 of 4: 3-isopropylmalate dehydratase large subunit, gene leuC (JJD26997_2094), UniProt A7H665, EC 4.2.1.33
  (2R,3S)-3-isopropylmalate = (2S)-2-isopropylmalate [RHEA:32287]
  Cofactors: [4Fe-4S] cluster
  Function: Catalyzes the isomerization between 2-isopropylmalate and 3-isopropylmalate, via the formation of 2-isopropylmaleate.
  Evidence for the pathway: by sequence model
Step 2 of 4: 3-isopropylmalate dehydratase small subunit, gene leuD (JJD26997_2092), UniProt A7H664, EC 4.2.1.33
  (2R,3S)-3-isopropylmalate = (2S)-2-isopropylmalate [RHEA:32287]
  Function: Catalyzes the isomerization between 2-isopropylmalate and 3-isopropylmalate, via the formation of 2-isopropylmaleate.
  Evidence for the pathway: by sequence model

Pathway: L-leucine biosynthesis (amino-acid biosynthesis) in Campylobacter jejuni subsp. doylei (strain ATCC BAA-1458 / RM4099 / 269.97).
